Reaction: acetyl-CoA + L-histidine = H(+) + N(alpha)-acetyl-L-histidine + CoA
Mass and charge balanced.
Compounds:
- acetyl-CoA (MNXM1104266; chebi:57288), C23H34N7O17P3S, charge -4, SMILES CC(=O)SCCNC(=O)CCNC(=O)[C@H](O)C(C)(C)COP(=O)([O-])OP(=O)([O-])OC[C@H]1O[C@@H](N2C=NC3=C2N=CN=C3N)[C@H](O)[C@@H]1OP(=O)([O-])[O-]
- L-histidine (MNXM1107769; chebi:57595), C6H9N3O2, charge 0, SMILES [NH3+][C@@H](CC1=CNC=N1)C(=O)[O-]
- H(+) (MNXM1; mnx:PROTON), H, charge 1, SMILES [H+]
- N(alpha)-acetyl-L-histidine (MNXM4710; chebi:57772), C8H10N3O3, charge -1, SMILES CC(=O)N[C@@H](CC1=CN=CN1)C(=O)[O-]
- CoA (MNXM727276; chebi:57287), C21H32N7O16P3S, charge -4, SMILES CC(C)(COP(=O)([O-])OP(=O)([O-])OC[C@H]1O[C@@H](N2C=NC3=C2N=CN=C3N)[C@H](O)[C@@H]1OP(=O)([O-])[O-])[C@@H](O)C(=O)NCCC(=O)NCCS

The same reaction in each source database:
- KEGG: Acetyl-CoA + L-Histidine <=> CoA + N-Acetyl-L-histidine
- MetaCyc: L-histidine + acetyl-CoA = H+ + N-acetyl-L-histidine + coenzyme A
- Rhea: L-histidine + acetyl-CoA = N(alpha)-acetyl-L-histidine + CoA + H(+)
- ModelSEED: Acetyl-CoA + L-Histidine = CoA + N-Acetyl-L-histidine
- ModelSEED: Acetyl-CoA + L-Histidine = CoA + H+ + N-acetyl-L-histidine

Names: acetyl-CoA:L-histidine N-acetyltransferase; Acetyl-CoA:L-histidine N-acetyltransferase; R01160; histidine acetyltransferase; HISTIDINE-N-ACETYLTRANSFERASE-RXN.c; acetylhistidine synthetase; histidine N-acetyltransferase
EC numbers: 2.3.1.33 (histidine N-acetyltransferase)
Source identifiers: KEGG R01160, MetaCyc HISTIDINE-N-ACETYLTRANSFERASE-RXN, Rhea 24596, ModelSEED rxn00861, ModelSEED rxn19895
MetaNetX MNXR106845
